ARHGAP5-AS1
Organism: Homo sapiens
Identifier: Q96IT6
Protein name: Putative uncharacterized protein ARHGAP5-AS1

Regulation collected from pathway and interaction resources:
AR (Androgen receptor) regulates transcription of ARHGAP5-AS1 [HTRIdb; PMID 20610535]

Intercellular roles and location: intracellular